UDP-6-deoxy-5,6-ene-GalNAc (cpd33350) in ModelSEED biochemistry

formula C17H23N3O16P2, charge -2, mass 587.327; SMILES C=C1O[C@H](OP(=O)([O-])OP(=O)([O-])OC[C@H]2O[C@@H](n3ccc(=O)[nH]c3=O)[C@H](O)[C@@H]2O)[C@H](NC(C)=O)[C@@H](O)[C@H]1O; InChIKey BNDFCARCBRBJRX-KFVCKIFFSA-L

Synonyms: UDP-N-acetylgalactosamine-5,6-ene; UDP-N-[(2S,3R,4R,5R)-2,4,5-trihydroxy-6-methylideneoxan-3-yl]acetamide

MetaCyc CPD-19361

Formed in:
- UDP-6-deoxy-5,6-ene-GlcNAc <=> UDP-6-deoxy-5,6-ene-GalNAc (rxn43001, EC 5.1.3.M3)
Consumed in:
- Uridine + UDP-6-deoxy-5,6-ene-GalNAc <=> UDP-N-acetyl-tunicaminyl-uracil (rxn42508, EC 4.1.99.M2)